FUS3 (SGD:S000000112)
GO-CAM causal activity model. Organism: Saccharomyces cerevisiae S288C.

Annotated activities:
- FUS3 has MAP kinase activity; input TEC1; part of response to pheromone triggering conjugation with cellular fusion [direct assay: PMID 15620357]
- FUS3 has MAP kinase activity; input STE7 [direct assay: PMID 8384702]
- FUS3 has MAP kinase activity; input FAR1 [direct assay: PMID 8384702]
- FUS3 has MAP kinase activity; input FUS3 [direct assay: PMID 8384702]
- FUS3 acts in pheromone response MAPK cascade [direct assay: PMID 8159759]
- FUS3 acts in transposable element silencing [mutant phenotype: PMID 9566871]
- FUS3 acts in positive regulation of protein export from nucleus (input FUS2) [mutant phenotype: PMID 22588722]
- FUS3 acts in invasive growth in response to glucose limitation [mutant phenotype: PMID 10652102, PMID 15620357, PMID 8001818]
- FUS3 acts in negative regulation of MAPK cascade [physical interaction: PMID 16424299]
- FUS3 has protein kinase activity [high throughput direct assay: PMID 16319894]
Other statements:
- FUS3 (located in cytoplasm) [direct assay: PMID 10233162]
- FUS3 (located in cytoplasmic stress granule) [high throughput direct assay: PMID 26777405]
- FUS3 (located in mating projection tip) [direct assay: PMID 11781566]
- FUS3 (located in mating projection tip) [direct assay: PMID 17952059]
- FUS3 (located in mitochondrion) [high throughput direct assay: PMID 14576278]
- FUS3 (located in mitochondrion) [high throughput direct assay: PMID 16823961]
- FUS3 (located in nucleus) [direct assay: PMID 10233162]
- FUS3 (located in nucleus) [direct assay: PMID 18417610]